microRNA: hsa-miR-4536-5p
Species: Homo sapiens
Database: miRTarBase
Content: experimentally tested microRNA to target interactions; genes are those of the organism named

Weak evidence from HITS-CLIP, PMID 19536157 (2):
NCAPG TENM1

Weak evidence from HITS-CLIP, PMID 23313552 (1):
- C8orf17 (chromosome 8 putative open reading frame 17)

Weak evidence from HITS-CLIP, PMID 23824327 (4):
APOOL, ATP5F1A, MACC1, THBS2

Weak evidence from PAR-CLIP, PMID 20371350 (1):
PRRC2C

Weak evidence from PAR-CLIP, PMID 21572407 (9):
LIN28B, FMNL2, INCENP, TOR1AIP2, ELMOD2, ARL5B, PARP1, ATXN1, RORA

Weak evidence from PAR-CLIP, PMID 22012620 (7):
CUL3, G6PC1, HPSE, ITGB3BP, MRPL17, TMEM135, ZNF333

Weak evidence from PAR-CLIP, PMID 22100165 (2):
OSBPL8 DDTL

Weak evidence from PAR-CLIP, PMID 23446348 (8):
UBXN2A GNL3L BTLA SMC1A ZNF121 NDUFA12 CENPCP1 INTU

Weak evidence from PAR-CLIP, PMID 23592263 (16):
- AMER1 (APC membrane recruitment protein 1)
- DDX19B (DEAD-box helicase 19B)
- EIF1AX (eukaryotic translation initiation factor 1A X-linked)
- FXN (frataxin)
- GEMIN6 (gem nuclear organelle associated protein 6)
- HDAC5 (histone deacetylase 5)
- ILK (integrin linked kinase)
- MSN (moesin)
- MTRF1L (mitochondrial translation release factor 1 like)
- NFAT5 (nuclear factor of activated T cells 5)
- NUFIP2 (nuclear FMR1 interacting protein 2)
- NUP155 (nucleoporin 155)
- RAB5B (RAB5B, member RAS oncogene family)
- RHOBTB3 (Rho related BTB domain containing 3)
- SLC35F6 (solute carrier family 35 member F6)
- TTC39B (tetratricopeptide repeat domain 39B)

Weak evidence from PAR-CLIP, PMID 24398324 (3):
HAT1, TMBIM6, ZC3H11A

Weak evidence from PAR-CLIP, PMID 26701625 (5):
C1orf115, HSPG2, SIRPA, PABPN1, CDCP1
